# VIPAS39
Organism: Homo sapiens
Identifier: Q9H9C1
Protein name: Spermatogenesis-defective protein 39 homolog

Regulation collected from pathway and interaction resources:
Signalling regulators without a cited paper, each acts on VIPAS39: CDK2 [HPRD, PhosphoSite, iPTMnet, phosphoELM]
HIF1A (Hypoxia-inducible factor 1-alpha) regulates transcription of VIPAS39 [HTRIdb; PMID 19828020]
Phosphorylation at Ser130 by CDK2 [PhosphoSite]
Phosphorylation at Thr132 by CDK2 [HPRD, PhosphoSite, phosphoELM]
Binding partners, no direction known: VPS33B [BioGRID, HINT, HPRD, HuRI, IntAct, Lit-BM-17; PMID 19109425, 20190753, 22677173, 23901104, 23918659, 25783203, 26871637, 28017832, 29778605, 16189514, 32296183, 26463206]

Intercellular roles and location: intracellular